Slc29a1 (MGI:MGI:1927073)
Organism: Mus musculus
Type: Gene Ontology causal activity model

Annotated activities:
- Slc29a1 acts causally upstream of or within nucleoside transport [PMID 11179696]
- Slc29a1 has nucleoside transmembrane transporter activity [PMID 11179696]
Other statements:
- Slc29a1 (located in plasma membrane) [PMID 11179696]